Colchicine metabolic pathway
Bos taurus pathway, WikiPathways WP3187
This pathway was inferred from Homo sapiens pathway WP2536 with a 100.0% conversion rate.
Classified as: phase I biotransformation pathway via cytochrome P450

P450-mediated biotransformation pathway of colchicine with the CYP3A4, while colchicine inhibits the expression of this enzyme.

Steps of the pathway (the order is not curated; it follows the arrows of the diagram):
1. Colchicine -> 3DMC (catalysed by CYP3A4; PMID 8960070)
2. Colchicine -| CYP3A4 (PMID 12815172)
3. Colchicine -> 2DMC (catalysed by CYP3A4; PMID 8960070)

Gene products (1): CYP3A4

Small molecules: Colchicine, 3DMC, 2DMC

References:
- Tateishi T et al. (1997) Colchicine biotransformation by human liver microsomes. Identification of CYP3A4 as the major isoform responsible for colchicine demethylation. Biochem Pharmacol. PMID 8960070
- Dvorak Z et al. (2003) Colchicine down-regulates cytochrome P450 2B6, 2C8, 2C9, and 3A4 in human hepatocytes by affecting their glucocorticoid receptor-mediated regulation. Mol Pharmacol. PMID 12815172